Protein complexes predicted from mass spectrometry experiments, hu.MAP 3.0, confidence level 3 of 6 (1 is the highest)
Organism: Homo sapiens
Each line gives the genes, then the name.

TPST1, CLEC12B, COQ2, GASK1A, RFNG -> Complex 08440.1
MYL1, MYH3, MYH1, MYH4 -> Complex 08441.1
NUP42, NUP62, RAE1, GLE1, NUP88, Q9GZY0, NXF1, NXT1 -> Complex 08442.1
PODXL, PTPRG, NATD1, HSPA12B -> Complex 08443.1
ADAMTS2, RNASEL, CACHD1, ST8SIA2, ST8SIA4, GLG1 -> Complex 08444.1
MYO1B, GSN -> Complex 08445.1
EIF4A1, EIF4A2 -> Complex 08446.1
TCL1B, HPS5, ARFGEF1 -> Complex 08447.1
ACSL4, KDELR2, SEC61A1, RHBDD2, QSOX2, NDUFA11, SLC38A5, FAR1, SLC39A7, SLC35E1, YME1L1, SLC7A11 -> Complex 08448.1
MIPOL1, LRRC39, NINL -> Complex 08449.1
HP, HPR, P0C0L4, PLSCR4 -> Complex 08450.1
ATXN7, TADA2A, TADA3, DR1, ATXN7L3, ATXN7L2, ZZZ3, KAT2A, KAT2B, SGF29, KAT14, ENY2, MBIP, ATXN7L1, YEATS2, USP22, TAF6L -> Complex 08451.1
CSNK2A1, NKAPL, NKAP, ZCCHC17 -> Complex 08452.1
IDUA, DNAJB9 -> Complex 08453.1
OBSL1, RASGEF1B, DNAAF8 -> Complex 08454.1
KCNIP4, APMAP, KCNIP2, KCNIP1, KCNIP3 -> Complex 08455.1
RBM6, PPIL4, NSRP1 -> Complex 08456.1
WNT9A, ZNF77, ADGRF1, OIT3 -> Complex 08457.1
MRPL45, MSI1, PTCD1, MRPL33, TRUB2, MRPL3, MRPL19, MRPL12, MRPS6, MRPL28, MRPL49, MRPL58, OXA1L, RBMS2, MRPL23, MRPL51, MRPL2, RPUSD3, MRPL54, MRPL14, RBMS3, MRPL21, MRPL55, MRPL10, MRPL52, MRPL41, RBIS, MRPL50, MRPL43, ACOT4, GADD45GIP1, MRPL30, MRPL24, RPUSD4, MSI2, MRPL38, MTERF3, MALSU1, MRPL53, MRPL34, MRPL57, MRPL32, MRPL20, MRPL13, MRPL9, MRPL4, MRPL1, MRPL37, MRPL18, MRPL44, MRM3, MRPL47, MRPS30, NGRN, MRPL40, MRPL17, DDX28, MRPS18A, MRPL22, MRPL16, CDKN2AIP, MRPL39, FASTKD2, MRPL35, MRPL15, MRPL27, SLC25A10, YARS2, MRPL11, MRPL42 -> Complex 08458.1
DIXDC1, NDEL1, NDE1 -> Complex 08459.1
SLC17A2, ABCD4, KCNT2, ABCB9, UBQLN4, ANO10, UBQLN2, RHBDD3 -> Complex 08460.1
FGF3, TMED10, CTXN1, TMED1, GOLGB1, TMED2, TMED4, TMED9, CHST8, TMED5, TMED3 -> Complex 08461.1
ZNF638, CCDC70, RBM12B, NCOA5, SLTM -> Complex 08462.1
PWWP2A, ZNF639 -> Complex 08463.1
ZMYM3, ZMYM4, ZSCAN5A, ADNP, EHMT1, ZMYM2 -> Complex 08464.1
ZNF16, RPL3, RPL15, RPL10A, URB2, TARBP2, ZBTB41, ZNF770, NOL8, XRN1, WDR36, WDR89, GRWD1, C8orf33, APOBEC3C, DDX52, RRP15 -> Complex 08465.1
MCC, MSANTD2, AGAP2, STOX2 -> Complex 08466.1
SAP18, SRSF10, SON, CLK1, TRA2B, SRPK2, SRSF3, SRSF2, SRSF6, PPIG, PRP4K, RBM39, SRSF7, NKAPD1, RBBP6, SRRM1, SNIP1, SCAF11, CLK4, ARGLU1, MKRN1, GPATCH8 -> Complex 08467.1
C1orf115, SMYD2 -> Complex 08468.1
POP7, RPP40, RPP14, POP4, RPP38, RPP30, ENOX2, RMP24, RPP25L, ENOX1, POP5, RPP25, RPP21, IBTK -> Complex 08469.1
GCN1, SIRAL1 -> Complex 08470.1
INSR, IGF1R, HSD17B2 -> Complex 08471.1
PEX14, IKZF1, ELF2, MIB2, ZNF518B, IKZF4, IKZF5, CHD8, IKZF2, IKZF3 -> Complex 08472.1
O75022, LRRC34, LILRA6 -> Complex 08473.1
ZBTB39, AOPEP, CIAO3 -> Complex 08474.1
SH2B2, IRF6, TJP3, ELP1, PRPS2, PRPS1L1, ELF2, ACSS2 -> Complex 08475.1
HNRNPA2B1, TTC31 -> Complex 08476.1
CCN2, COA7 -> Complex 08477.1
IL2RA, IRGC, TMT1B -> Complex 08478.1
PROM1, CAND2, SIGLECL1, APH1A, ENPP5 -> Complex 08479.1
